Regulon: metJ regulon
Species: Escherichia coli K-12 MG1655
Database: CoryneRegNet 7
Regulator gene: b3938, DNA-binding transcriptional repressor MetJ

Repressed targets (15):
Operon starting at b0199
  - metN (b0199), L-methionine/D-methionine ABC transporter ATP binding subunit: site GTTAAGGCATCCAGAC and ATCCAGACGTCTAAAT, experimental (RegulonDB)
  - metQ (b0197), L-methionine/D-methionine ABC transporter membrane anchored binding protein: experimental (RegulonDB)
  - metI (b0198), L-methionine/D-methionine ABC transporter membrane subunit: experimental (RegulonDB)
Operon starting at b2153
  - yeiB (b2152), DUF418 domain-containing protein YeiB: experimental (RegulonDB)
  - folE (b2153), GTP cyclohydrolase 1: site CCTTTCATCAGCAGAT and CAGCAGATGTTAAAAC and GTTAAAACATCGTTAT and ATCGTTATGCAAATAC, experimental (RegulonDB)
Operon starting at b0605
  - ahpF (b0606), alkyl hydroperoxide reductase, AhpF component: experimental (RegulonDB)
  - ahpC (b0605), alkyl hydroperoxide reductase, AhpC component: site ACGGAGGAAGTATAGA and TATAGATGTCCTTGAT, experimental (RegulonDB)
- metE (b3829), cobalamin-independent homocysteine transmethylase: site TGTTTACACATCCATA and AGGGAAGGCGGCAAGT, experimental (RegulonDB)
- metF (b3941), 5,10-methylenetetrahydrofolate reductase: site TTTTCCTTCATCTTTA and ATCTTTACATCTGGAC and TTTACATCTGGACGTC and ACATCTGGACGTCTAA and ATCTGGACGTCTAAAC and GTCTAAACGGATAGAT and TAAACGGATAGATGTG, experimental (RegulonDB)
- metC (b3008), cystathionine beta-lyase/L-cysteine desulfhydrase/alanine racemase: experimental (RegulonDB)
- metA (b4013), homoserine O-succinyltransferase: site AGCTATCTGGATGTCT and AAACGTATAAGCGTAT, experimental (RegulonDB)
- metR (b3828), DNA-binding transcriptional dual regulator MetR: site TATGGATGTGTAAACA and ACTTGCCGCCTTCCCT, experimental (RegulonDB)
- metK (b2942), methionine adenosyltransferase: site TAAAATAGCCATCCAG and CCAGATGTTAATCCAT, experimental (RegulonDB)
Operon starting at b3939
  - metL (b3940), fused aspartate kinase/homoserine dehydrogenase 2: experimental (RegulonDB)
  - metB (b3939), O-succinylhomoserine(thiol)-lyase/O-succinylhomoserine lyase: site CGCAAAGAAGTTTAGA and AGTTTAGATGTCCAGA and TTTAGATGTCCAGATG and TGTCCAGATGTATTGA and TCCAGATGTATTGACG and TATTGACGTCCATTAA, experimental (RegulonDB)
